C-24 sterol reductase (Delta(24(24(1)))-sterol reductase, ERG4, UniProt P25340)

Organism: Saccharomyces cerevisiae S288C
EC: 1.3.1.71

Reactions catalysed
 ergosta-5,7,22,24(28)-tetraen-3-β-ol + Hydrogen Ion + NADPH => Ergosterol + NADP